Pif1 is recruited genome-wide to meiotic DSB sites
Organism: Saccharomyces cerevisiae S288C
Type: Gene Ontology causal activity model

Other statements:
- PIF1 (located in site of double-strand break (existence overlaps meiotic cell cycle)) [direct assay: PMID 33823531]

Gene products: PIF1